A drug

[Properties]
Formula: C11H16N2O
Exact mass: 192.1263
Mol weight: 192.26

[Efficacy]
Dementia therapeutic agent, Nicotinic acetylcholine receptor partial agonist

[Targets]
CHRNA4/CHRNB2

[Pathways of the targets]
Neuroactive ligand-receptor interaction (hsa04080)
Cholinergic synapse (hsa04725)

[Class]
Neuropsychiatric agent
DG01571  Nicotinic cholinergic receptor partial agonist

Name of this drug: Pozanicline (USAN)
KEGG drug D09367
Also called: ABT-089

[Classification]
Drug groups > Neuropsychiatric agent > DG01571  Nicotinic cholinergic receptor partial agonist > DG01288  Pozanicline
Target-based classification of drugs > Ion channels > Ligand-gated ion channels > Acetylcholine (nicotinic) > CHRNA4/CHRNB2

[Comment]
Attention deficit/hyperactivity disorder, Alzheimer's type dementia
Chemical structure group: DG01288

[Cross-references]
CAS: 161417-03-4
PubChem: 96026047
LigandBox: D09367
